Conserved Metabolic and Evolutionary Themes in Microbial Degradation of Carbamate Pesticides
Conserved Metabolic and Evolutionary Themes in Microbial Degradation of Carbamate Pesticides. Harshit Malhotra, et al. Front Microbiol. 2021;12:648868. PMC8292978, F11

Compartmentalisation of Carbaryl degradation and methylamine metabolic pathway in Pseudomonas sp. C5pp.
